Outer Membrane Lipoprotein Tp0136 Stimulates Human Platelet Activation and Aggregation Through PAR1 to Enhance Gq/Gi Signaling
The Outer Membrane Lipoprotein Tp0136 Stimulates Human Platelet Activation and Aggregation Through PAR1 to Enhance Gq/Gi Signaling. Qiu-Yan Xu, et al. Front Immunol. 2022;13:818151. PMC8918515, F6

Schematic model of the mechanism by which Tp0136 modulates platelet signaling. Tp0136 promotes human platelet activation and aggregation through PAR1 and generates an S42FLLRN-tethered ligand that interacts with the receptor to induce PAR1 signaling. In particular, Tp0136 activates the Gqsignaling pathway through PAR1, thereby inducing PAR1-dependent Akt-PI3K activation, p38 phosphorylation and Ca2+ flux, and the Gipathway, thereby attenuating the release of cytosolic cAMP.
